Kinetic measurements of one enzymatic reaction
Ovis aries: glycosylceramidase (EC 3.2.1.62). Source: Dietary flavonoid and isoflavone glycosides are hydrolysed by the lactase site of lactase phlorizin hydrolase (PMID 10692580).
  forward direction; tissue small intestine; pH 6, 37 °C; kcat/Km(Quercetin 3-O-glucoside) 1.37e+05 M^-1 s^-1, concentration(Quercetin 3-O-glucoside) 0 to 0.00025 M, Vmax 4.5e-05 ± 2.167e-06 mol s^-1 g^-1, concentration(unknown compound) 0.0001 mg/ml, kcat 6.3 s^-1, Km(Quercetin 3-O-glucoside) 4.6e-05 ± 6e-06 M

Reaction: H2O + Quercetin 3-O-glucoside <-> D-Glucose + Quercetin (SABIO-RK)
MetaNetX Reaction: MNXR152568